Organism: Homo sapiens

Regulation collected from pathway and interaction resources:
1. DLGAP1 (DLG-associated protein 1) activates [this gene product] [HINT, SIGNOR; PMID 20573181, 28179641]
2. CTTNBP2 (Cortactin-binding protein 2) activates [this gene product] [SIGNOR; PMID 35562389]
3. DLGAP2 (DLG-associated protein 2) activates [this gene product] [SIGNOR; PMID 28179641]
4. DLGAP3 (DLG-associated protein 3) activates [this gene product] [SIGNOR; PMID 28179641]
5. DLGAP4 (DLG-associated protein 4) activates [this gene product] [SIGNOR; PMID 28179641]
6. DLGAP5 (DLG-associated protein 5) activates [this gene product] [SIGNOR; PMID 28179641]
7. MAPK1 (Mitogen-activated protein kinase 1) inhibits [this gene product] [SIGNOR; PMID 30696942]
8. Binding partners, no direction known: ABL1 [DOMINO, SPIKE; PMID 17474147]; CRK [DOMINO, SPIKE; PMID 17474147]; FYN [DOMINO, SPIKE; PMID 17474147]; GRB2 [DOMINO, Lit-BM-17, SPIKE, Wang; PMID 17474147, 21988832]; NCK1 [DOMINO, Lit-BM-17, SPIKE; PMID 17474147, 21988832]; PIK3R1 [DOMINO, SPIKE; PMID 17474147]; PLCG1 [DOMINO, Lit-BM-17, SPIKE; PMID 17474147]; PRMT2 [HINT, IntAct; PMID 33961781, 21653829]; SRC [DOMINO, SPIKE; PMID 17474147]

Intercellular roles and location: intracellular
SIGNOR pathways: Glutamatergic synapse
NetPath pathways: Thymic stromal lymphopoietin (TSLP)

Target: SHANK3
Identifier: Q9BYB0
Protein name: SH3 and multiple ankyrin repeat domains protein 3